remdesivir
organism not stated, Comparative Toxicogenomics Database, MeSH C000606551

Effects on cell and tissue processes:
- remdesivir results in decreased viral RNA genome replication, in Cell Line (PMID 32094225)
